Reaction: 1-hydroxy-all-trans-1,2-dihydro-neurosporene (MNXM1364474) = demethylspheroidene (MNXM1371488)
Not balanced or not checked.

The same reaction in each source database:
- KEGG: Chloroxanthin <=> Demethylspheroidene
- ModelSEED: Chloroxanthin = 2 H+ + Demethylspheroidene

Names: 1-hydroxy-1,2-dihydrolycopene:acceptor oxidoreductase; R07534; 1-hydroxycarotenoid 3,4-desaturase
EC numbers: 1.3.99.27 (1-hydroxycarotenoid 3,4-desaturase)
Source identifiers: KEGG R07534, ModelSEED rxn15686
MetaNetX MNXR111155
